Organism: Methanopyrus kandleri (strain AV19 / DSM 6324 / JCM 9639 / NBRC 100938)

Sub-pathway: 5-amino-1-(5-phospho-D-ribosyl)imidazole from N(2)-formyl-N(1)-(5-phospho-D-ribosyl)glycinamide
Step 1 of 2: Phosphoribosylformylglycinamidine synthase subunit PurL, gene purL (MK0497), UniProt Q8TY09, EC 6.3.5.3
  N(2)-formyl-N(1)-(5-phospho-beta-D-ribosyl)glycinamide + L-glutamine + ATP + H2O = 2-formamido-N(1)-(5-O-phospho-beta-D-ribosyl)acetamidine + L-glutamate + ADP + phosphate + H(+) [RHEA:17129]
  Location: Cytoplasm
  Evidence for the pathway: by sequence model
Step 1 of 2: Phosphoribosylformylglycinamidine synthase subunit PurQ, gene purQ (MK0790), UniProt Q8TX85, EC 6.3.5.3, 3.5.1.2
  N(2)-formyl-N(1)-(5-phospho-beta-D-ribosyl)glycinamide + L-glutamine + ATP + H2O = 2-formamido-N(1)-(5-O-phospho-beta-D-ribosyl)acetamidine + L-glutamate + ADP + phosphate + H(+) [RHEA:17129]
  L-glutamine + H2O = L-glutamate + NH4(+) [RHEA:15889]
  Location: Cytoplasm
  Evidence for the pathway: by sequence model
Step 2 of 2: Phosphoribosylformylglycinamidine cyclo-ligase, gene purM (MK1226), UniProt Q8TW12, EC 6.3.3.1
  2-formamido-N(1)-(5-O-phospho-beta-D-ribosyl)acetamidine + ATP = 5-amino-1-(5-phospho-beta-D-ribosyl)imidazole + ADP + phosphate + H(+) [RHEA:23032]
  Location: Cytoplasm
  Evidence for the pathway: by sequence model

Sub-pathway: 5-amino-1-(5-phospho-D-ribosyl)imidazole-4-carboxamide from 5-amino-1-(5-phospho-D-ribosyl)imidazole-4-carboxylate
Step 1 of 2: Phosphoribosylaminoimidazole-succinocarboxamide synthase, gene purC (MK0792), UniProt Q8TX83, EC 6.3.2.6
  5-amino-1-(5-phospho-D-ribosyl)imidazole-4-carboxylate + L-aspartate + ATP = (2S)-2-[5-amino-1-(5-phospho-beta-D-ribosyl)imidazole-4-carboxamido]succinate + ADP + phosphate + 2 H(+) [RHEA:22628]
  Evidence for the pathway: by sequence model

Sub-pathway: 5-formamido-1-(5-phospho-D-ribosyl)imidazole-4-carboxamide from 5-amino-1-(5-phospho-D-ribosyl)imidazole-4-carboxamide (formate route)
Step 1 of 1: 5-formaminoimidazole-4-carboxamide-1-(beta)-D-ribofuranosyl 5'-monophosphate synthetase, gene purP (MK0588), UniProt Q8TXS2, EC 6.3.4.23
  5-amino-1-(5-phospho-beta-D-ribosyl)imidazole-4-carboxamide + formate + ATP = 5-formamido-1-(5-phospho-D-ribosyl)imidazole-4-carboxamide + ADP + phosphate [RHEA:24836]
  Cofactors: Mg(2+), Mn(2+)
  Evidence for the pathway: by sequence model

Sub-pathway: IMP from 5-formamido-1-(5-phospho-D-ribosyl)imidazole-4-carboxamide
Step 1 of 1: IMP cyclohydrolase, gene purO (MK0087), UniProt Q8TZ52, EC 3.5.4.10
  IMP + H2O = 5-formamido-1-(5-phospho-D-ribosyl)imidazole-4-carboxamide [RHEA:18445]
  Evidence for the pathway: by sequence model

Sub-pathway: N(1)-(5-phospho-D-ribosyl)glycinamide from 5-phospho-alpha-D-ribose 1-diphosphate
Step 2 of 2: Phosphoribosylamine--glycine ligase, gene purD (MK1071), UniProt Q8TWG3, EC 6.3.4.13
  5-phospho-beta-D-ribosylamine + glycine + ATP = N(1)-(5-phospho-beta-D-ribosyl)glycinamide + ADP + phosphate + H(+) [RHEA:17453]
  Cofactors: Mg(2+), Mn(2+)
  Evidence for the pathway: by sequence model

Pathway: IMP biosynthesis via de novo pathway (purine metabolism) in Methanopyrus kandleri (strain AV19 / DSM 6324 / JCM 9639 / NBRC 100938).
